28S mitochondrial small ribosomal subunit
Type: complex
Organism: Homo sapiens
Identifier: SIGNOR-C266
Members: MRPS12, MRPS14, DAP3, MRPS22, MRPS25, MRPS10, MRPS35, MRPS5, MRPS11, MRPS15, MRPS21, MRPS34, MRPS6, MRPS9, MRPS27, MRPS31, CHCHD1, MRPS24, PTCD3, MRPS26, AURKAIP1, MRPS33, MRPS28, MRPS17, MRPS7, MRPS2, MRPS16, MRPS18C, MRPS23, MRPS18B

Targets:
- 28S mitochondrial small ribosomal subunit (complex) up-regulates Protein_synthesis (phenotype) (indirect). PMID 27023846